6-O-cis-keto-mycolyl-trehalose-6-phosphate (cpd26589) in ModelSEED biochemistry

formula C98H187O17P, charge -2, mass 1668.0; SMILES CCCCCCCCCCCCCCCCCCCCCCCCC(C(=O)OC[C@H]1O[C@H](O[C@H]2O[C@H](COP(=O)([O-])[O-])[C@@H](O)[C@H](O)[C@H]2O)[C@H](O)[C@@H](O)[C@@H]1O)[C@H](O)CCCCCCCCCCCCCCCCCCCC1CC1CCCCCCCCCCCCCCCCC(=O)C(C)CCCCCCCCCCCCCCCCCC; InChIKey ZLTUMIJWNAQHQS-WBSUMZSHSA-L

Synonyms: 6-O-cis-keto-mycolyl-trehalose 6-phosphate

MetaCyc CPD1G-773

Formed in:
- Trehalose 6-phosphate + 6-O-cis-keto-mycolyl-beta-D-mannopyranosyl-1-phosphoheptaprenol <=> D-mannopyranosyl-1-phosphoheptaprenol + 6-O-cis-keto-mycolyl-trehalose-6-phosphate (rxn26702)
Consumed in:
- H2O + 6-O-cis-keto-mycolyl-trehalose-6-phosphate => Phosphate + trehalose-cis-keto-mono-mycolate (rxn26563, EC 3.1.3.12)